Glycine
Homo sapiens, Comparative Toxicogenomics Database, MeSH D005998

Glycine results in increased expression of protein:
- ATG4B, LDHA, PHGDH, PKM (PMID 39427783)

Glycine results in decreased expression of protein:
- CLDN5, OCLN, SLC2A1 (PMID 30605748)
- SQSTM1 (PMID 39427783)

Glycine affects the activity of protein mutant form:
- GLRA1 (PMID 27958714)

Glycine results in increased activity of protein:
- GLRA1 (PMID 32702364)

Interactions in context:
- ATG4B protein affects the reaction [Glycine results in increased expression of LDHA protein] (PMID 39427783)
- ATG4B protein affects the reaction [Glycine results in increased expression of PHGDH protein] (PMID 39427783)
- ATG4B protein affects the reaction [Glycine results in increased expression of PKM protein] (PMID 39427783)
- Glycine inhibits the reaction [Homocysteine results in increased expression of DDIT3 mRNA] (PMID 27064126)
- Glycine inhibits the reaction [Homocysteine results in increased expression of DDIT3 protein] (PMID 27064126)
- DEK protein results in decreased chemical synthesis of and results in increased uptake of Glycine (PMID 28558019)
- 7alpha,8beta-dihydroxydeepoxysarcophine affects the reaction [Glycine results in increased activity of GLRA1 protein] (PMID 32702364)
- GLRA1 protein mutant form affects the susceptibility to Glycine (PMID 27958714)
- Ivermectin affects the reaction [Glycine affects the activity of GLRA1 protein mutant form] (PMID 27958714)
- sarcophine inhibits the reaction [Glycine results in increased activity of GLRA1 protein] (PMID 32702364)
- Glycine inhibits the reaction [Homocysteine results in increased expression of HSPA5 mRNA] (PMID 27064126)
- [Cadmium Chloride results in increased abundance of Cadmium] promotes the reaction [Glycine results in increased expression of PKM protein] (PMID 39427783)
- Glycine promotes the reaction [[Cadmium Chloride results in increased abundance of Cadmium] which results in increased expression of PKM protein] (PMID 39427783)
- SOD1 protein affects the reaction [Glycine results in increased secretion of D-Aspartic Acid] (PMID 12684256)
- [Cadmium Chloride results in increased abundance of Cadmium] promotes the reaction [Glycine results in decreased expression of SQSTM1 protein] (PMID 39427783)
- Glycine promotes the reaction [[Cadmium Chloride results in increased abundance of Cadmium] which results in decreased expression of SQSTM1 protein] (PMID 39427783)
- Glycine affects the reaction [Homocysteine results in increased splicing of XBP1 mRNA] (PMID 27064126)

Effects on cell and tissue processes:
- [bisphenol S affects alanine biosynthetic process] which results in increased secretion of Glycine, in Hep G2 Cells (PMID 31121516)
- [malaoxon results in increased alpha-amino acid metabolic process] which results in increased abundance of Glycine, in Hep G2 Cells (PMID 30673264)
- [Malathion results in increased alpha-amino acid metabolic process] which affects the metabolism of Glycine, in Hep G2 Cells (PMID 30673264)
- [Malathion results in increased alpha-amino acid metabolic process] which results in increased abundance of Glycine, in Hep G2 Cells (PMID 30673264)
- [bisphenol A affects amino acid biosynthetic process] which results in increased secretion of Glycine, in Hep G2 Cells (PMID 31121516)
- [bisphenol AF affects amino acid biosynthetic process] which results in increased secretion of Glycine, in Hep G2 Cells (PMID 31121516)
- [bisphenol F affects amino acid biosynthetic process] which results in increased secretion of Glycine, in Hep G2 Cells (PMID 31121516)
- [bisphenol S affects amino acid biosynthetic process] which results in increased secretion of Glycine, in Hep G2 Cells (PMID 31121516)
- [[Melatonin co-treated with ortho-topolin riboside] affects amino acid metabolic process] which results in decreased abundance of Glycine, in A549 Cells (PMID 38325522)
- [[Melatonin co-treated with ortho-topolin riboside] affects amino acid metabolic process] which results in increased abundance of Glycine, in Lung, Cell Line, Tumor (PMID 38325522)
- [Methotrexate affects amino acid metabolic process] which results in increased abundance of Glycine, in Lymphocytes, Cell Line, Tumor (PMID 36531023)
- [ortho-topolin riboside affects amino acid metabolic process] which affects the abundance of Glycine, in Lung, Cell Line, Tumor (PMID 35066937)
- [ortho-topolin riboside affects amino acid metabolic process] which results in decreased abundance of Glycine, in A549 Cells (PMID 35066937, 38325522)
- [ortho-topolin riboside affects amino acid metabolic process] which results in decreased abundance of Glycine, in Lung, Cell Line, Tumor (PMID 38325522)
- [ortho-topolin riboside affects amino acid metabolic process] which results in increased abundance of Glycine, in A549 Cells (PMID 35066937)
- Glycine inhibits the reaction [Homocysteine results in increased apoptotic process], in Endothelial Cells, Cell Line, Transformed (PMID 27064126)
- Glycine inhibits the reaction [Acrolein results in decreased cell growth], in Human Umbilical Vein Endothelial Cells (PMID 30205151)
- Glycine inhibits the reaction [Acrolein results in decreased cell migration], in Human Umbilical Vein Endothelial Cells (PMID 30205151)
- Glycine inhibits the reaction [Homocysteine results in decreased cell population proliferation], in Endothelial Cells, Cell Line, Transformed (PMID 27064126)
- Liraglutide inhibits the reaction [[Pyruvaldehyde affects cellular metabolic process] which results in decreased abundance of Glycine], in Neural Stem Cells, Cell Line, Tumor (PMID 35985417)
- [Pyruvaldehyde affects cellular metabolic process] which results in decreased abundance of Glycine, in Neural Stem Cells, Cell Line, Tumor (PMID 35985417)
- Glycine results in increased glucose import, in Brain, Microvessels, Endothelial Cells, Cells, Cultured (PMID 30605748)
- [bisphenol A affects glycine biosynthetic process] which results in increased secretion of Glycine, in Hep G2 Cells (PMID 31121516)
- [bisphenol AF affects glycine biosynthetic process] which results in increased secretion of Glycine, in Hep G2 Cells (PMID 31121516)
- [bisphenol F affects glycine biosynthetic process] which results in increased secretion of Glycine, in Hep G2 Cells (PMID 31121516)
- [[[Cadmium Chloride results in increased abundance of Cadmium] which co-treated with PPARG protein] affects glycine metabolic process] which results in decreased abundance of Glycine, in THP-1 Cells, Macrophages (PMID 32917723)
- [[Palmitic Acid co-treated with Arsenic] affects glycine metabolic process] which results in increased abundance of Glycine, in Hep G2 Cells (PMID 33736254)
- [[Plasticizers co-treated with Cosmetics co-treated with Flame Retardants co-treated with perfluorooctanoic acid co-treated with Phytoestrogens] affects glycine metabolic process] which affects the abundance of Glycine, in MCF-7 Cells (PMID 33325755)
- [PPARG protein affects glycine metabolic process] which results in decreased abundance of Glycine, in THP-1 Cells, Macrophages (PMID 32917723)
- [N-Methylaspartate co-treated with Glycine] inhibits the reaction [Kynurenine inhibits the reaction [[Rotenone affects regulation of mitochondrial membrane potential] which results in increased membrane depolarization]], in Dopaminergic Neurons, Cell Line, Tumor, Mitochondria (PMID 37979659)
- [bisphenol F affects metabolic process] which affects the abundance of Glycine, in Colon (PMID 34774955)
- [[Polystyrenes results in increased abundance of Microplastics] which affects metabolic process] which results in increased abundance of Glycine, in Liver, Epithelial Cells, Cell Line, Transformed (PMID 38065500)
- Glycine inhibits the reaction [[Cadmium Chloride co-treated with Lipopolysaccharides] results in increased positive regulation of cell death], in Human Umbilical Vein Endothelial Cells (PMID 26809137)
- [ochratoxin A affects regulation of cellular metabolic process] which results in decreased abundance of Glycine, in Kidney Tubules, Proximal, Cell Line (PMID 30559759)
- [potassium bromate affects regulation of cellular metabolic process] which results in decreased abundance of Glycine, in Kidney Tubules, Proximal, Cell Line (PMID 30559759)
- ATG4B protein affects the reaction [Glycine results in increased wound healing, spreading of cells], in A549 Cells (PMID 39427783)
- Glycine results in increased wound healing, spreading of cells, in A549 Cells (PMID 39427783)
